PCK2
Organism: Homo sapiens
Identifier: Q16822
Protein name: Phosphoenolpyruvate carboxykinase [GTP], mitochondrial

Regulation collected from pathway and interaction resources:
1. ATM (Serine-protein kinase ATM) acts on PCK2 [SPIKE; PMID 17525332]
2. FOXO1 (Forkhead box protein O1) activates PCK2 [SPIKE, Wang; PMID 11467835]
3. Signalling regulators without a cited paper, each inhibits PCK2: AKT1 [Wang]
4. Signalling regulators without a cited paper, each activates PCK2: NCOA1, NR3C1, PPARG, RXRA, RXRB, RXRG [Wang]
5. NR0B2 (Nuclear receptor subfamily 0 group B member 2) represses transcription of PCK2 [GEREDB, SIGNOR, TRRUST; PMID 15047713, 15358835, 17094771, 17909097, 18459945, 20688914]
6. CREBBP (Histone lysine acetyltransferase CREBBP) induces transcription of PCK2 [TRRUST; PMID 10085123, 11997389]
7. ATF2 (Cyclic AMP-dependent transcription factor ATF-2) induces transcription of PCK2 [KEGG, TRRUST, DoRothEA confidence A; PMID 11042264]
8. CEBPA (CCAAT/enhancer-binding protein alpha) induces transcription of PCK2 [ARACNe-GTEx, PAZAR, RegNetwork, TRED, TRRUST, DoRothEA confidence A; PMID 11042264]
9. CEBPB (CCAAT/enhancer-binding protein beta) induces transcription of PCK2 [ENCODE-proximal, SIGNOR, TRRUST, DoRothEA confidence D; PMID 8093246]
10. ESRRA (Steroid hormone receptor ERR1) represses transcription of PCK2 [ENCODE-proximal, NTNU.Curated; PMID 16267049]
11. FOS (Protein c-Fos) represses transcription of PCK2 [GEREDB, TRRUST, DoRothEA confidence D; PMID 1325459]
12. FOXO1 (Forkhead box protein O1) induces transcription of PCK2 [DoRothEA-A, HTRI, HTRIdb, KEGG, TFe, DoRothEA confidence A; PMID 10385407]
13. FOXP3 (Forkhead box protein P3) regulates transcription of PCK2 [HTRIdb; PMID 20554955]
14. HDAC3 (Histone deacetylase 3) induces transcription of PCK2 [TRRUST; PMID 17456789]
15. JUN (Transcription factor Jun) induces transcription of PCK2 [GEREDB, TRRUST, DoRothEA confidence D; PMID 1325459]
16. MYC (Myc proto-oncogene protein) regulates transcription of PCK2 [ENCODE-proximal, HTRIdb; PMID 18414489]
17. NCOA1 (Nuclear receptor coactivator 1) induces transcription of PCK2 [SIGNOR; PMID 16891307]
18. NCOR2 (Nuclear receptor corepressor 2) induces transcription of PCK2 [TRRUST; PMID 17456789]
19. NFIA (Nuclear factor 1 A-type) induces transcription of PCK2 [GEREDB, TRRUST, DoRothEA confidence D; PMID 10085123]
20. PPARGC1A (Peroxisome proliferator-activated receptor gamma coactivator 1-alpha) induces transcription of PCK2 [ENCODE-proximal, SIGNOR, TRRUST; PMID 16891307]
21. RELA (Transcription factor p65) represses transcription of PCK2 [GEREDB, RegNetwork, SIGNOR, TRED, TRRUST, DoRothEA confidence A; PMID 20137375]
22. SRCAP (Chromatin remodeling protein SRCAP) induces transcription of PCK2 [TRRUST, DoRothEA confidence D; PMID 11522779]
23. Transcription factors without a cited paper, each regulates transcription of PCK2: ATF4 [KEGG, ReMap, DoRothEA confidence B]; CREB1 [KEGG, RegNetwork, TRED, DoRothEA confidence A]; FOXO4 [KEGG, TFe, DoRothEA confidence A]; HNF4A [ARACNe-GTEx, ENCODE-proximal, KEGG, PAZAR, DoRothEA confidence A]

Intercellular roles and location: intracellular